Reaction catalysed:
- an alpha-D-Man-(1->2)-alpha-D-Man-(1->2)-alpha-D-Man-(1->3)-[alpha-D-Man-(1->3)-alpha-D-Man-(1->6)]-beta-D-Man-(1->4)-beta-D-GlcNAc-(1->4)-alpha-D-GlcNAc-diphospho-di-trans,poly-cis-dolichol + a di-trans,poly-cis-dolichyl beta-D-mannosyl phosphate = an alpha-D-Man-(1->2)-alpha-D-Man-(1->2)-alpha-D-Man-(1->3)-[alpha-D-Man-(1->2)-alpha-D-Man-(1->3)-alpha-D-Man-(1->6)]-beta-D-Man-(1->4)-beta-D-GlcNAc-(1->4)-alpha-D-GlcNAc-diphospho-di-trans,poly-cis-dolichol + a di-trans,poly-cis-dolichyl phosphate + H(+)
Rhea reactions: an alpha-D-Man-(1->2)-alpha-D-Man-(1->2)-alpha-D-Man-(1->3)-[alpha-D-Man-(1->3)-alpha-D-Man-(1->6)]-beta-D-Man-(1->4)-beta-D-GlcNAc-(1->4)-alpha-D-GlcNAc-diphospho-di-trans,poly-cis-dolichol + a di-trans,poly-cis-dolichyl beta-D-mannosyl phosphate = an alpha-D-Man-(1->2)-alpha-D-Man-(1->2)-alpha-D-Man-(1->3)-[alpha-D-Man-(1->2)-alpha-D-Man-(1->3)-alpha-D-Man-(1->6)]-beta-D-Man-(1->4)-beta-D-GlcNAc-(1->4)-alpha-D-GlcNAc-diphospho-di-trans,poly-cis-dolichol + a di-trans,poly-cis-dolichyl phosphate + H(+) (RHEA:29531)
Pathways recorded on its proteins:
- Protein modification; protein glycosylation (7)

Swiss-Prot proteins (7 in 7 organisms):
- Arabidopsis thaliana (Mouse-ear cress): ALG9 (Q9FZ49)
- Caenorhabditis elegans: algn-9 (P54002)
- Drosophila melanogaster (Fruit fly): Alg9 (Q9VBV8)
- Homo sapiens (Human): ALG9 (Q9H6U8)
- Mus musculus (Mouse): Alg9 (Q8VDI9)
- Saccharomyces cerevisiae (strain ATCC 204508 / S288c) (Baker's yeast): ALG9 (P53868)
- Schizosaccharomyces pombe (strain 972 / ATCC 24843) (Fission yeast): alg9 (Q9P7Q9)

This is EC 2.4.1.259, dolichyl-P-Man:Man6GlcNAc2-PP-dolichol alpha-1,2-mannosyltransferase.
Other names: Dol-P-Man:Man6GlcNAc2-PP-Dol alpha-1,2-mannosyltransferase
Class: Transferases (EC 2.-.-.-) > Glycosyltransferases (EC 2.4.-.-) > Hexosyltransferases (EC 2.4.1.-)
Comments:
- The formation of N-glycosidic linkages of glycoproteins involves the ordered assembly of the common Glc3Man9GlcNAc2 core-oligosaccharide on the lipid carrier dolichyl diphosphate.
- Early mannosylation steps occur on the cytoplasmic side of the endoplasmic reticulum with GDP-Man as donor, the final reactions from Man5GlcNAc2-PP-dolichol to Man9Glc-NAc2-PP-dolichol on the lumenal side use dolichyl beta-D-mannosyl phosphate.
- ALG9 mannosyltransferase catalyzes the addition of two different alpha-1,2-mannose residues - the addition of alpha-1,2-mannose to Man6GlcNAc2-PP-dolichol (EC 2.4.1.259) and the addition of alpha-1,2-mannose to Man8GlcNAc2-PP-dolichol (EC 2.4.1.261).
- Formerly EC 2.4.1.130.
